# S15 regulon

Organism: Lactobacillus reuteri JCM 1112
Source: RegPrecise 3
Regulator type: RNA regulatory element
Size: 1 genes in 1 operons
Method: comparative genomics reconstruction; positions are relative to the first gene's start codon

Regulated operons:
Operon rpsO
  Element: TTCTCAGTTTAACGA... at -75 (score 15.9)
  rpsO (LAR_0625): SSU ribosomal protein S15p (S13e)

Biological process: Ribosome biogenesis
Regulator family: RF00114
Regulog: S15 - Lactobacillaceae
